One subsystem of iJN746, a genome-scale metabolic model of Pseudomonas putida KT2440: 34 reactions and 23 genes.

1. Carbamoyl-phosphate synthase (glutamine-hydrolysing), EC 6.3.5.5
   2 ATP + L-Glutamine + H2O + Bicarbonate -> 2 ADP + Carbamoyl phosphate + L-Glutamate + 2 H+ + Phosphate  (cytosol)
   Genes: carA [PP_4724] and carB [PP_4723]

2. Aspartate carbamoyltransferase, EC 2.1.3.2
   L-Aspartate + Carbamoyl phosphate -> N-Carbamoyl-L-aspartate + H+ + Phosphate  (cytosol)
   Genes: pyrB [PP_4998]

3. Dihydroorotase, EC 3.5.2.3
   (S)-Dihydroorotate + H2O <-> N-Carbamoyl-L-aspartate + H+  (cytosol)
   Genes: pyrC [PP_1086]

4. Cytidylate kinase (CMP), EC 2.7.4.25, 2.7.4.14
   ATP + CMP <-> ADP + CDP  (cytosol)
   Genes: cmk [PP_1771]

5. Nucleoside-diphosphate kinase (ATP:CDP), EC 2.7.4.6
   ATP + CDP <-> ADP + CTP  (cytosol)
   Genes: ndk [PP_0849] or ndk [PP_0849]

6. DCTP deaminase, EC 3.5.4.13
   CTP + H2O + H+ -> Ammonium + UTP  (cytosol)
   Genes: dcd [PP_1100]

7. CTP synthase (glutamine), EC 6.3.4.2
   ATP + L-Glutamine + H2O + UTP -> ADP + CTP + L-Glutamate + 2 H+ + Phosphate  (cytosol)
   Genes: pyrG [PP_1610]

8. Nucleoside-diphosphate kinase (ATP:UDP), EC 2.7.4.6
   ATP + UDP <-> ADP + UTP  (cytosol)
   Genes: ndk [PP_0849] or ndk [PP_0849]

9. Ribonucleoside-diphosphate reductase (CDP), EC 1.17.4.1
   CDP + Reduced thioredoxin -> DCDP + H2O + Oxidized thioredoxin  (cytosol)
   Genes: nrdA [PP_1179] and nrdB [PP_1177]

10. Cytidylate kinase (dCMP), EC 2.7.4.13, 2.7.4.14, 2.7.4.25
   ATP + DCMP <-> ADP + DCDP  (cytosol)
   Genes: cmk [PP_1771]

11. Nucleoside-diphosphate kinase (ATP:dCDP), EC 2.7.4.6
   ATP + DCDP <-> ADP + DCTP  (cytosol)
   Genes: ndk [PP_0849]

12. DCTP deaminase, EC 3.5.4.13
   DCTP + H2O + H+ -> DUTP + Ammonium  (cytosol)
   Genes: dcd [PP_1100]

13. DUTP diphosphatase, EC 3.6.1.-, 3.6.1.23, 3.6.1.9
   DUTP + H2O -> DUMP + H+ + Diphosphate  (cytosol)
   Genes: dut [PP_5286]

14. Thymidylate synthase, EC 2.1.1.45
   DUMP + 5,10-Methylenetetrahydrofolate -> 7,8-Dihydrofolate + DTMP  (cytosol)
   Genes: thyA [PP_5141]

15. DTMP kinase, EC 2.7.4.13, 2.7.4.12, 2.7.4.9
   ATP + DTMP <-> ADP + DTDP  (cytosol)
   Genes: PP_3363

16. Nucleoside-diphosphate kinase (ATP:dTDP), EC 2.7.4.6
   ATP + DTDP <-> ADP + DTTP  (cytosol)
   Genes: ndk [PP_0849]

17. 5'-nucleotidase (dTMP), EC 3.1.3.35, 3.1.3.89, 3.1.3.5
   DTMP + H2O -> Phosphate + Thymidine  (cytosol)
   Genes: surE [PP_1620]

18. Nucleoside-diphosphate kinase (ATP:dUDP), EC 2.7.4.6
   ATP + DUDP <-> ADP + DUTP  (cytosol)
   Genes: ndk [PP_0849]

19. Thioredoxin reductase (NADPH), EC 1.8.1.9, 1.6.4.5
   H+ + NADPH + Oxidized thioredoxin -> NADP+ + Reduced thioredoxin  (cytosol)
   Genes: trxC [PP_5069] or trxB [PP_0786]

20. Ribonucleoside-diphosphate reductase (UDP), EC 1.17.4.1
   Reduced thioredoxin + UDP -> DUDP + H2O + Oxidized thioredoxin  (cytosol)
   Genes: nrdA [PP_1179] and nrdB [PP_1177]

21. Cytosine deaminase, EC 3.5.4.1
   Cytosine + H2O + H+ -> Ammonium + Uracil  (cytosol)
   Genes: codA [PP_3189]

22. Pyrimidine-nucleoside phosphorylase (uracil), EC 2.4.2.3, 2.4.2.2
   Phosphate + Uridine <-> Alpha-D-Ribose 1-phosphate + Uracil  (cytosol)

23. Uracil phosphoribosyltransferase, EC 2.4.2.9
   5-Phospho-alpha-D-ribose 1-diphosphate + Uracil -> Diphosphate + UMP  (cytosol)
   Genes: upp [PP_0746]

24. 5'-nucleotidase (UMP), EC 3.1.3.5
   H2O + UMP -> Phosphate + Uridine  (cytosol)
   Genes: surE [PP_1620]

25. UMP kinase, EC 2.7.4.4, 2.7.4.22, 2.7.4.14
   ATP + UMP <-> ADP + UDP  (cytosol)
   Genes: cmk [PP_1771] or pyrH [PP_1593]

26. Dihydoorotic acid dehydrogenase  irreversible, EC 1.3.99.11
   (S)-Dihydroorotate + O2 <-> Hydrogen peroxide + Orotate  (cytosol)
   Genes: pyrD [PP_2095]

27. Orotate phosphoribosyltransferase, EC 2.4.2.10
   Orotidine 5'-phosphate + Diphosphate <-> Orotate + 5-Phospho-alpha-D-ribose 1-diphosphate  (cytosol)
   Genes: pyrE [PP_5291]

28. 5'-nucleotidase (dCMP), EC 3.1.3.5, 3.1.3.89
   DCMP + H2O -> Deoxycytidine + Phosphate  (cytosol)
   Genes: surE [PP_1620]

29. 5'-nucleotidase (dCMP), EC 3.1.3.5, 3.1.3.89
   DCMP + H2O -> Deoxycytidine + Phosphate  (periplasm)
   Genes: ushA [PP_1414]

30. 5'-nucleotidase (CMP), EC 3.1.3.5, 3.1.3.91
   CMP + H2O -> Cytidine + Phosphate  (cytosol)
   Genes: surE [PP_1620]

31. 5'-nucleotidase (CMP), EC 3.1.3.5, 3.1.3.91
   CMP + H2O -> Cytidine + Phosphate  (periplasm)
   Genes: ushA [PP_1414]

32. 5'-nucleotidase (dTMP), EC 3.1.3.35, 3.1.3.89, 3.1.3.5
   DTMP + H2O -> Phosphate + Thymidine  (periplasm)
   Genes: ushA [PP_1414]

33. Orotidine-5'-phosphate decarboxylase, EC 4.1.1.23
   H+ + Orotidine 5'-phosphate -> CO2 + UMP  (cytosol)
   Genes: pyrF [PP_1815]

34. 5'-nucleotidase (UMP), EC 3.1.3.5
   H2O + UMP -> Phosphate + Uridine  (periplasm)
   Genes: ushA [PP_1414]

Subsystem: Pyrimidine Metabolism